acetoacetate degradation (to acetyl CoA) (MetaCyc pathway; reactions matched in BKMS-react)

- propionate CoA-transferase (EC 2.8.3.1); succinyl-CoA:acetate CoA-transferase (EC 2.8.3.18); acetate CoA-transferase (EC 2.8.3.8) [Escherichia coli K-12 atoA, atoD, ydiF]; butyrate-acetoacetate CoA-transferase (EC 2.8.3.9): acetate + acetoacetyl-CoA = acetyl-CoA + acetoacetate
   note: natural substrates
   ids: KEGG R01359; MetaCyc ACETOACETYL-COA-TRANSFER-RXN; SABIO-RK 1563; BRENDA BS358821
- acetyl-CoA C-myristoyltransferase (EC 2.3.1.155) [Homo sapiens SCP2, ACAA1; Mus musculus Scp2, Acaa1a, Acaa1b]; acetyl-CoA C-acyltransferase (EC 2.3.1.16) [Homo sapiens HADHB, SCP2, ACAA1, ACAA2; Mus musculus Hadhb, Scp2, Acaa1a, Acaa1b, Acaa2; Saccharomyces cerevisiae S288C POT1; Escherichia coli K-12 fadA, fadI; Arabidopsis thaliana KAT1, PED1, KAT5; Bacillus subtilis subsp. subtilis str. 168 fadA]; [acyl-carrier-protein] S-acetyltransferase (EC 2.3.1.38) [Homo sapiens FASN; Mus musculus Fasn; Saccharomyces cerevisiae S288C FAS1]; acetyl-CoA C-acetyltransferase (EC 2.3.1.9) [Homo sapiens ACAT2, ACAA1, ACAT1, ACAA2; Mus musculus Acat2, Acaa1a, Acaa1b, Acat1, Acaa2; Saccharomyces cerevisiae S288C ERG10; Escherichia coli K-12 atoB, yqeF; Arabidopsis thaliana ACCT1, ACCT2; Bacillus subtilis subsp. subtilis str. 168 mmgA]; hydroxymethylglutaryl-CoA reductase (NADPH) (EC 1.1.1.34) [Homo sapiens HMGCR; Mus musculus Hmgcr; Saccharomyces cerevisiae S288C HMG1, HMG2; Arabidopsis thaliana HMG1, HMG2]: 2 acetyl-CoA = CoA + acetoacetyl-CoA
   note: natural substrates
   ids: KEGG R00238; MetaCyc ACETYL-COA-ACETYLTRANSFER-RXN; SABIO-RK 531; BRENDA BR44092
Gene names in square brackets are Swiss-Prot proteins with that EC number.